# Cell Junctions;Golgi apparatus
Organism: Homo sapiens
Source: HPA subcellular, main location

Members (2):
- IGSF9B, NLGN3